MNXR172477: mycothione reductase

Reaction: Desmyoinositol mycothione (MNXM1099937) + nicotinamide hypoxanthine dinucleotide (MNXM507495) = 2 Desmyoinositol mycothiol (MNXM1099938) + Nicotinamide hypoxanthine dinucleotide (MNXM588097)
Not balanced or not checked.
EC numbers: 1.8.1.15 (mycothione reductase)

The same reaction in each source database:
- SABIO-RK 14641: H+ + Deamino-NADH + Desmyoinositol mycothione = Nicotinamide hypoxanthine dinucleotide + 2 Desmyoinositol mycothiol
